Hrh4 (MGI:MGI:2429635)
GO-CAM causal activity model. Organism: Mus musculus.

Annotated activities:
- Hrh4 has histamine receptor activity [PMID 11561071]
- Hrh4 acts causally upstream of or within inflammatory response [PMID 11561071]
Other statements:
- Hrh4 (located in membrane) [PMID 11561071]
- Hrh4 (located in plasma membrane) [PMID 11561071]